1 reaction in ModelSEED biochemistry, ordered through shared intermediates.

1. ATP + CoA + Benzoate <=> PPi + AMP + Benzoyl-CoA
  benzoate:CoA ligase (AMP-forming), rxn01035; EC 6.2.1.25; dG'0 -2.8 +/- 0.4 kcal/mol (eQuilibrator)

Name of this MetaCyc pathway: benzoate degradation II (aerobic and anaerobic)
Classes: Benzoate Degradation; Xanthone Biosynthesis; Benzoate Biosynthesis; Aromatic Compound Biosynthesis; ; Generation of Precursor Metabolite and Energy; Aromatic Compound Degradation; Degradation/Utilization/Assimilation; Secondary Metabolite Biosynthesis
Contained in: tetrahydroxyxanthone biosynthesis (from benzoate); benzoate biosynthesis I (CoA-dependent, β-oxidative); superpathway of tetrahydroxyxanthone biosynthesis; salicortin biosynthesis; benzoate fermentation (to acetate and cyclohexane carboxylate); anaerobic aromatic compound degradation (Thauera aromatica)